Organism: Homo sapiens
EC: 1.3.1.22

Function:
Converts testosterone into 5-alpha-dihydrotestosterone and progesterone or corticosterone into their corresponding 5-alpha-3-oxosteroids. It plays a central role in sexual differentiation and androgen physiology.

Reactions catalysed:
Dihydrotestosterone + NADP <=> Testosterone + NADPH + Hydrogen Ion
Androstenedione + NADPH + Hydrogen Ion => Androstanedione + NADP

Enzyme or complex: 3-oxo-5-alpha-steroid 4-dehydrogenase 1 (SRD5A1, UniProt P18405)